PTH2 (SGD:S000000153)
Organism: Saccharomyces cerevisiae S288C
Type: Gene Ontology causal activity model

Annotated activities:
- PTH2 acts in negative regulation of proteasomal ubiquitin-dependent protein catabolic process [mutant phenotype: PMID 17082762]
- PTH2 has peptidyl-tRNA hydrolase activity [genetic interaction: PMID 12475929]
- PTH2 has peptidyl-tRNA hydrolase activity; occurs in mitochondrial outer membrane; part of mitochondrial protein quality control [direct assay, mutant phenotype: PMID 12799450, PMID 41118763]
Other statements:
- PTH2 (located in mitochondrial outer membrane) [high throughput direct assay: PMID 16407407]
- PTH2 (located in mitochondrion) [high throughput direct assay: PMID 16823961]